Organism: Latilactobacillus sakei subsp. sakei (strain 23K) (Lactobacillus sakei subsp. sakei)

Member: Lipoprotein signal peptidase, gene lspA (LCA_0948), UniProt Q38X31, EC 3.4.23.36
  Release of signal peptides from bacterial membrane prolipoproteins. Hydrolyzes -Xaa-Yaa-Zaa-|-(S,diacylglyceryl)Cys-, in which Xaa is hydrophobic (preferably Leu), and Yaa (Ala or Ser) and Zaa (Gly or Ala) have small, neutral side chains.
  Location: Cell membrane; Multi-pass membrane protein
  Function: This protein specifically catalyzes the removal of signal peptides from prolipoproteins.
  Evidence for the pathway: by sequence model

Pathway: lipoprotein biosynthesis (signal peptide cleavage) (protein modification) in Latilactobacillus sakei subsp. sakei (strain 23K) (Lactobacillus sakei subsp. sakei).
